Pathway: L-cysteine biosynthesis
Organism: Zea mays (Maize)

Class: Amino-acid biosynthesis

Sub-pathway: L-cysteine from L-serine
Step 2 of 2: Cysteine synthase, UniProt P80608, EC 2.5.1.47
  O-acetyl-L-serine + hydrogen sulfide = L-cysteine + acetate [RHEA:14829]
  Cofactors: pyridoxal 5'-phosphate
  Location: Cytoplasm
